Pathway figure: Systems metabolic engineering of E. coli for the production of l-threonine  (A) and l-tryptophan  (B)
Paper: Systems metabolic engineering strategies for the production of amino acids. Qian Ma, et al. Synth Syst Biotechnol. 2017 Jun;2(2):87-96. PMC5637227, F4

Caption: Systems metabolic engineering of E. coli for the production of l-threonine (A) and l-tryptophan (B). (A) The green colored arrows, “X”, and dotted lines represent the strategies used in the first round of systems metabolic engineering, specifically the amplification of enzymes in the synthetic pathway, the deletion or decrease of competing and degradation pathway. The red colored arrows and “X” represent the strategies used in the second round of engineering based on transcriptome data and in silico flux response analysis, specifically the enhancement of the PPC flux, the glyoxylate shunt, and the export system of l-threonine, and the blocking of the import system of l-threonine. The blue colored arrow represents the strategy for the reduction of acetic acid in the third round of engineering based on in silico flux response analysis. (B) The green colored arrows represent the amplification of relative genes; the red dotted lines and “X” represent deletion of relative genes.
